Pknox1: innate immunity interactions
Curated in InnateDB. Organism: Mus musculus.

Pknox1 interacts with Gnrh1 (physical association; Gnrh1 dna). chromatin immunoprecipitation assay, neuron, hypothalamus, PMID 15138251